Caption: Low-density LRP1-mediated cell signaling pathways. LRP1 regulates several signaling pathways in a phosphorylation-dependent manner. These pathways are involved in several processes of tumorigenesis and progression. Binding of LRP1 to platelet-derived growth factor (PDGF) receptor activates the mitogen-activated protein kinase (MAPK) signaling pathway, which subsequently activates the extracellular signal-regulated kinase (ERK) pathway and inhibits c-jun N-terminal kinase (JNK), resulting in cancer cell invasion and proliferation. In addition, ERK increases the transcriptional levels of matrix metalloproteinase (MMP)-2 and MMP-9, which drive cancer cell invasion. LRP1 activates the serine/threonine protein kinase (AKT) signaling pathway and insulin receptor (IR), which inhibits cancer cell apoptosis. LRP1 binds to the novel extracellular heat shock protein 90 (eHsp90) and forms an eHsp90-LRP1 signaling complex, which stimulates glioblastoma multiforme cell motility and invasion via AKT-dependent phosphorylation at S897 (p-EphA2S897). The eHsp90 signaling regulates AKT activation and facilitates recruitment of LRP1 to the receptor tyrosine kinase EphA2
Paper: Roles of low-density lipoprotein receptor-related protein 1 in tumors. Peipei Xing, et al. Chin J Cancer. 2016;35:6. PMC4704379, Fig. 2
Pathway figure: Low-density LRP1-mediated cell signaling pathways
